MNXR161397: Phospholipid: diacylglycerol acyltransferase (16:1(9Z)/16:1(9Z)/18:2(9Z,12Z))

Reaction: Phosphatidylethanolamine(16:1(9Z)/18:2(9Z,12Z)) (MNXM1093859) + 1,2-Diacyl-sn-glycerol (dihexadec-9-enoyl, n-C16:1) (MNXM3774) = Triacylglycerol (16:1(9Z)/16:1(9Z)/18:2(9Z,12Z)) (MNXM1094197) + a 1-acyl-sn-glycero-3-phosphoethanolamine (n-C16:1) (MNXM6601)
Not balanced or not checked.
Compounds:
- Phosphatidylethanolamine(16:1(9Z)/18:2(9Z,12Z)) (MNXM1093859; biggM:pe1619Z182n6)
- 1,2-Diacyl-sn-glycerol (dihexadec-9-enoyl, n-C16:1) (MNXM3774; biggM:12dgr161), C35H64O5, charge 0, SMILES CCCCCCC=CCCCCCCCC(=O)OCC(CO)OC(=O)CCCCCCCC=CCCCCCC
- Triacylglycerol (16:1(9Z)/16:1(9Z)/18:2(9Z,12Z)) (MNXM1094197; biggM:tag1619Z1619Z182n6)
- a 1-acyl-sn-glycero-3-phosphoethanolamine (n-C16:1) (MNXM6601; metacycM:CPD0-2151), C21H42NO7P, charge 0, SMILES CCCCCCCCC=CCCCCCC(=O)OC[C@@H](O)COP(=O)([O-])OCC[NH3+]

The same reaction in each source database:
- BiGG PLDAGAT_HDE_HDE_LNA_PE_11_c (Phospholipid: diacylglycerol acyltransferase (16:1(9Z)/16:1(9Z)/18:2(9Z,12Z))): 1-Acyl-sn-glycero-3-phosphoethanolamine (n-C16:1) + Triacylglycerol (16:1(9Z)/16:1(9Z)/18:2(9Z,12Z)) = 1,2-Diacyl-sn-glycerol (dihexadec-9-enoyl, n-C16:1) + Phosphatidylethanolamine(16:1(9Z)/18:2(9Z,12Z))
